Data on one enzyme class from the literature (BRENDA) (part 5 of 8)
Reaction: L-tyrosine + tetrahydrobiopterin + O2 = L-Dopa + 4a-hydroxytetrahydrobiopterin
kcat in Homo sapiens: 0.8 s-1 for L-tyrosine (pH 7.0, 30°C, mutant enzyme T283M) [Royo 2004]; 3.33 s-1 for L-tyrosine (pH 7.0, 30°C, wild-type enzyme) [Royo 2004]; 3.68 s-1 for L-tyrosine (pH 7.0, 30°C, mutant enzyme R306H) [Royo 2004]; 3.87 s-1 for L-tyrosine (pH 7.0, 30°C, mutant enzyme T463M) [Royo 2004]; 5.35 s-1 for L-tyrosine (pH 7.0, 30°C, mutant enzyme T245P) [Royo 2004]; 3.03 s-1 for L-tyrosine (0.1 mM L-tyrosine, 0.1 mg/ml catalase, 50 mM HEPES pH 7.0, 0.01 mM ferrous ammonium sulfate, 1 mM dithiothreitol, 25°C) [Sura 2006]; 0.017 s-1 for tetrahydrobiopterin (wild type protein, in the presence of 0.01 mM dopamine, pH 7.2, 30°C) [Briggs 2011]; 0.047 s-1 for tetrahydrobiopterin (E332D phosphorylated mutant protein, pH 7.2, 30°C) [Briggs 2011]; 0.06 s-1 for tetrahydrobiopterin (E332D mutant protein, pH 7.2, 30°C) [Briggs 2011]; 0.068 s-1 for tetrahydrobiopterin (L294Y phosphorylated mutant protein, pH 7.2, 30°C) [Briggs 2011]; 0.088 s-1 for tetrahydrobiopterin (F300A mutant protein, pH 7.2, 30°C) [Briggs 2011]; 0.11 s-1 for tetrahydrobiopterin (F300A phosphorylated mutant protein, pH 7.2, 30°C) [Briggs 2011]; 0.12 s-1 for tetrahydrobiopterin (L294Y mutant protein, pH 7.2, 30°C) [Briggs 2011]; 0.14 s-1 for tetrahydrobiopterin (L294A phosphorylated mutant protein, pH 7.2, 30°C) [Briggs 2011]; 0.18 s-1 for tetrahydrobiopterin (L294A mutant protein, pH 7.2, 30°C) [Briggs 2011]; 0.2 s-1 for tetrahydrobiopterin (Y371F mutant protein, pH 7.2, 30°C) [Briggs 2011]; 0.22 s-1 for tetrahydrobiopterin (A297L phosphorylated mutant protein, pH 7.2, 30°C) [Briggs 2011]; 0.27 s-1 for tetrahydrobiopterin (A297L mutant protein, pH 7.2, 30°C) [Briggs 2011]; 0.27 s-1 for tetrahydrobiopterin (F300Y phosphorylated mutant protein, pH 7.2, 30°C) [Briggs 2011]; 0.3 s-1 for tetrahydrobiopterin (F300Y mutant protein, pH 7.2, 30°C) [Briggs 2011]; 0.3 s-1 for tetrahydrobiopterin (Y371F phosphorylated mutant protein, pH 7.2, 30°C) [Briggs 2011]; 0.47 s-1 for tetrahydrobiopterin (wild type, phosphorylated protein, pH 7.2, 30°C) [Briggs 2011]; 0.58 s-1 for tetrahydrobiopterin (wild type protein, pH 7.2, 30°C) [Briggs 2011]
kcat/KM in Homo sapiens: 1.7 mM-1 s-1 for tetrahydrobiopterin (F300A mutant protein, pH 7.2, 30°C) [Briggs 2011]; 1.7 mM-1 s-1 for tetrahydrobiopterin (F300A phosphorylated mutant protein, pH 7.2, 30°C) [Briggs 2011]; 5 mM-1 s-1 for tetrahydrobiopterin (L294A phosphorylated mutant protein, pH 7.2, 30°C) [Briggs 2011]; 6.5 mM-1 s-1 for tetrahydrobiopterin (E332D phosphorylated mutant protein, pH 7.2, 30°C) [Briggs 2011]; 7 mM-1 s-1 for tetrahydrobiopterin (L294Y phosphorylated mutant protein, pH 7.2, 30°C) [Briggs 2011]; 7.3 mM-1 s-1 for tetrahydrobiopterin (E332D mutant protein, pH 7.2, 30°C) [Briggs 2011]; 7.7 mM-1 s-1 for tetrahydrobiopterin (L294Y mutant protein, pH 7.2, 30°C) [Briggs 2011]; 10.7 mM-1 s-1 for tetrahydrobiopterin (Y371F phosphorylated mutant protein, pH 7.2, 30°C) [Briggs 2011]; 11.2 mM-1 s-1 for tetrahydrobiopterin (F300Y mutant protein, pH 7.2, 30°C) [Briggs 2011]; 11.7 mM-1 s-1 for tetrahydrobiopterin (Y371F mutant protein, pH 7.2, 30°C) [Briggs 2011]; 12.5 mM-1 s-1 for tetrahydrobiopterin (A297L phosphorylated mutant protein, pH 7.2, 30°C) [Briggs 2011]; 13 mM-1 s-1 for tetrahydrobiopterin (L294A mutant protein, pH 7.2, 30°C) [Briggs 2011]; 13.7 mM-1 s-1 for tetrahydrobiopterin (A297L mutant protein, pH 7.2, 30°C) [Briggs 2011]; 21.8 mM-1 s-1 for tetrahydrobiopterin (F300Y phosphorylated mutant protein, pH 7.2, 30°C) [Briggs 2011]; 45.7 mM-1 s-1 for tetrahydrobiopterin (wild type protein, pH 7.2, 30°C) [Briggs 2011]; 89.3 mM-1 s-1 for tetrahydrobiopterin (wild type, phosphorylated protein, pH 7.2, 30°C) [Briggs 2011]
Specific activity in Homo sapiens: dopa-oxidase activity of the 4 isoforms [Haavik 1997]; 0.16 µmol/min/mg (purified recombinant isoform hTH3) [Haavik 1997]; 0.2 µmol/min/mg (purified recombinant isoform hTH4) [Haavik 1997]; 0.29 µmol/min/mg (purified recombinant isoform hTH2) [Haavik 1997]; 0.33 µmol/min/mg (purified recombinant isoform hTH1, tyrosine concentration is 0.2 mM) [Haavik 1997]; 0.79 µmol/min/mg (purified recombinant isoform hTH1, tyrosine concentration is 0.05 mM) [Haavik 1997]; 1 µmol/min/mg (about, purified recombinant enzyme) [Almas 2000]; 0.0447 µmol/min/mg (activity in melanosomes) [Marles 2003]; 0.555 µmol/min/mg (with 0.05 mM L-tyrosine, at pH 7.0 and 25°C) [Calvo 2011]; 0.0054 µmol/min/mg (crude enzyme, at pH 6.8 and 37°C) [Higgins 2012]; 0.0163 µmol/min/mg (purified enzyme, at pH 6.8 and 37°C) [Higgins 2012]
Function in Homo sapiens: metabolism (tyrosine hydroxylase is the rate-limiting enzyme in catecholamine biosynthesis) [Gordon 2009b]; metabolism (tyrosine hydroxylase is the key enzyme in the synthesis of dopamine) [Calvo 2011]; metabolism (the enzyme performs the rate-limiting step in catecholamine synthesis) [Briggs 2014a]; physiological function (The enzyme shows a disruptive effect on cell membranes. Incubation of isolated mitochondria with the enzyme leads to a decrease in the mitochondrial membrane potential) [Baumann 2016]
Expression in Homo sapiens: down-regulated (striatal tyrosine hydroxylase shows a 49.8% reduction compared to control values in incidental Lewy body disease cases) [Beach 2008]; up-regulated (heterogeneous nuclear ribonucleoprotein K is a transactivator of enzyme transcription) [Banerjee 2014]
Localisation in Homo sapiens: cytosol [Marles 2003, Baumann 2016]; melanosome [Marles 2003]; inclusion body (mutant enzymes T283M and R306H expressed in Escherichia coli are mainly found in inclusion bodies but a small amount of soluble enzyme is produced) [Royo 2004]; soluble (mutant enzyme T245P and T463 M expressed in Escherichia coli are predominantly soluble. Mutant enzymes T283M and R306H expressed in Escherichia coli are mainly found in inclusion bodies but a small amount of soluble enzyme is produced) [Royo 2004]; Golgi apparatus [Jorge-Finnigan 2017]; vesicle [Jorge-Finnigan 2017]; microsome [Baumann 2016]; mitochondrion [Baumann 2016]
Source tissue in Homo sapiens: keratinocyte (undifferentiated, hydroxylase isoenzyme I mRNA, no detection of isoenzyme 2, 3 and 4) [Marles 2003]; melanocyte (epidermal, hydroxylase isoenzyme I mRNA, no detection of isoenzyme 2, 3 and 4) [Marles 2003]; cell culture [Frantom 2006, Sura 2006, Urano 2006, Ogawa 2006]; neuroblastoma cell (37 different tumor samples, analysis of enzyme expression) [Roma 2007]; brain (immunohistochemic analysis of tyrosine hydroxylase) [Gos 2008]; locus ceruleus (increased enzyme contents in violent suicidal depressive patients, analysis of postmortem brains of control individuals, non-suicidal depressive patients, and non-violent and violent suicidal depressive patients) [Gos 2008]; brain [Scholz 2008, Thoeny 2008, Klongpanichapak 2008, Nagatsu 2016]; midbrain [He 2008]; SH-SY5Y cell (a dopaminergic-like, neuroblastoma cell line) [He 2008]; vagus nerve (the superior cervical ganglion of the sympathetic nervous system is filled with many neuronal somata and fibers with strong immunoreactivity for tyrosine hydroxylase, TH-positive fibers are not evenly distributed within the nerve bundles of the ganglia, but tend to be located at their circumference) [Kawagishi 2008]; neuron [Thoeny 2008, Klongpanichapak 2008]; SK-N-SH cell (a dopaminergic cell line) [Klongpanichapak 2008]; corpus striatum [Beach 2008]; telencephalon [Beach 2008]; adrenal gland [Rosmaninho-Salgado 2009]; chromaffin cell [Rosmaninho-Salgado 2009]; dopaminergic neuron [Jorge-Finnigan 2017]; HEK-293 cell [Jorge-Finnigan 2017]; peripheral blood mononuclear cell [Leite 2016]
Post-translational modification in Homo sapiens: phosphoprotein (enzyme activation by reversible phosphorylation, phosphorylation by protein kinase A at Ser40, the most prominent of these regulatory sites, increases the dissociation rate of bound catecholamine feedback inhibitors) [Scholz 2008]; phosphoprotein (activation through phosphorylation of tyrosine hydroxylase by cyclic AMP-dependent protein kinase A, inhibited in the presence of H89) [He 2008]; phosphoprotein (phosphorylation at Ser40 activates the enzyme, the phosphorylationis inhibited by alpha-synuclein, up to 183% induced by amphetamines, the phosphorylation inhibition is inhibited by melatonin, mechanisms, overview) [Klongpanichapak 2008]; phosphoprotein (phosphorylation of Ser40 directly increases tyrosine hydroxylase activity by inducing a 500fold increase in the rate of dissociation of the catecholamines from the high affinity site of tyrosine hydroxylase, phosphorylation of Ser31 induces a small (1.2-2fold) increase in tyrosine hydroxylase activity in vitro primarily by decreasing the KM for the cosubstrate tetrahydrobiopterin, prior phosphorylation of Ser19 or Ser31 is able to increase the rate of phosphorylation of Ser40 by approximately 3fold and 9fold, respectively. Isoform TH1 is phosphorylated at Ser31 in vitro by extracellular signal-regulated protein kinase, while isoform TH2 cannot be phosphorylated at the equivalent Ser31 residue (Ser35) by extracellular signalregulated protein kinase.) [Gordon 2009a]; phosphoprotein (Ser31 and Ser40 are readily phosphorylated to activate tyrosine hydroxylase type 1 in vitro. Although phosphorylation of Ser19 does not directly activate tyrosine hydroxylase, chaperone 14-3-3 protein binds and activates tyrosine hydroxylase at Ser19 phosphorylated by Ca2+/calmodulin-dependent protein kinase II.) [Nakashima 2009]; phosphoprotein (the enzyme is phosphorylated at Ser40 by cAMP-dependent protein kinase) [Calvo 2011]; phosphoprotein [Skjevik 2014]; phosphoprotein (phosphorylation at Ser19) [Ghorbani 2016]; phosphoprotein (phosphorylation at the Ser-31 site may regulate enzyme subcellular localization by enabling its transport along microtubules and is necessary for enzyme association with vesicles) [Jorge-Finnigan 2017]; nitration at N-terminal of the enzyme can inactivate its activity [Wang 2017]; S-glutathionylation at N-terminal of the enzyme can inactivate its activity [Wang 2017]; nitrosylation (the enzyme can be S-nitrosylated at Cys279) [Wang 2017]
Post-translational modification in Homo sapiens: phosphoprotein (phosphorylation at N-terminal of the enzyme can activate its activity) [Wang 2017]
Variants in Homo sapiens: truncated hTH1 isoform lacking the 150 N-terminal amino acids [Almas 2000]; R306H (1.2fold decrease in Km-value for L-tyrosine compared to wild-type enzyme, Ki-value for L-tyrosine is nearly identical to wild-type value, 1.3fold decrease in KM-value for tetrahydrobiopterin compared to wild-type enzyme, 1.2fold increase of turnover-number compared to wild-type enzyme. 8.2°C increase in Tm-value compared to wild-type enzyme) [Royo 2004]; R306H/T463M (all of the TyrH is insoluble and no enzyme can be purified) [Royo 2004]; T245P (1.4fold increase in Km-value for L-tyrosine compared to wild-type enzyme, 1.6fold increase in Ki-value for L-tyrosine compared to wild-type enzyme, 1.1fold increase in KM-value for tetrahydrobiopterin compared to wild-type enzyme, 1.6fold increase of turnover-number compared to wild-type enzyme. 3.9°C increase in Tm-value compared to wild-type enzyme) [Royo 2004]; T245P/T283M (all of the TyrH is insoluble and no enzyme can be purified) [Royo 2004]; T283M (1.2fold decrease in Km-value for L-tyrosine compared to wild-type enzyme, 1.2fold decrease in Ki-value for L-tyrosine compared to wild-type enzyme, 1.3fold decrease in KM-value for tetrahydrobiopterin compared to wild-type enzyme, 4.2fold decrease of turnover-number compared to wild-type enzyme) [Royo 2004]; T463M (1.1fold decrease in Km-value for L-tyrosine compared to wild-type enzyme, Ki-value for L-tyrosine is nearly identical to wild-type value compared to wild-type enzyme, 1.4fold decrease in KM-value for tetrahydrobiopterin compared to wild-type enzyme, 1.2fold increase of turnover-number compared to wild-type enzyme. 7.7°C increase in Tm-value compared to wild-type enzyme) [Royo 2004]; E332A (the mutant has 10fold higher Km for 6-methyltetrahydropterin, but reduction of the enzyme by 6-methyltetrahydropterin is similar to the wild type) [Frantom 2006]; S40E (the mutant mimics a phosphorylation of S40. The kinetics of reduction and oxidation of the enzyme are similar to the wild type) [Frantom 2006]; F184W/W372F (4fold lower Km for L-tyrosine compared to the wild-type enzyme. Similar Km for 6,7-dimethyl-2-amino-4-hydroxy-5,6,7,8-tetrahydopteridine compared to wild-type enzyme) [Sura 2006]; W166F/F184W/W233F/W372F (mutant protein contains one tryptophan at residue 184 in the middle of a mobile active-site loop. The mutant was generated to perform steady-state fluorescence anisotropy measurements and shows kinetic properties similar to the wild-type enzyme) [Sura 2006]
Variants in Homo sapiens: W166F/F184W/W372F (Km for L-tyrosine similar to the wild-type enzyme. 3fold higher Km for 6,7-dimethyl-2-amino-4-hydroxy-5,6,7,8-tetrahydopteridine compared to wild-type enzyme) [Sura 2006]; W166F/W233F/W372F (Km for L-tyrosine similar to the wild-type enzyme. 4fold higher Km for 6,7-dimethyl-2-amino-4-hydroxy-5,6,7,8-tetrahydopteridine compared to wild-type enzyme) [Sura 2006]; W166F/W372F (Km for L-tyrosine similar to the wild-type enzyme. 3fold higher Km for 6,7-dimethyl-2-amino-4-hydroxy-5,6,7,8-tetrahydopteridine compared to wild-type enzyme) [Sura 2006]; W372F (10fold lower Km for L-tyrosine compared to the wild-type enzyme. Similar Km for 6,7-dimethyl-2-amino-4-hydroxy-5,6,7,8-tetrahydopteridine compared to wild-type enzyme) [Sura 2006]; construction of a truncation enzyme mutant lacking exons 2, 8, and 9 and showing reduced enzyme activity [Roma 2007]; detection of single nucleotide polymorphisms in the local genomic region, systematic polymorphism discovery at the TH locus and analysis for contributions to sympathetic function and blood pressure, i.e. 4 common TH promoter polymorphisms C-824T, G-801C, A-581G, and G-494A, overview [Rao 2007]; L205P (the mutant is associated with recessively inherited L-DOPA-responsive infantile parkinsonism, the mutation reduces the activity and stability of the protein in cells and in vitro expression systems, being considered a misfolding mutation) [Thoeny 2008]; the deletion mutation of N-terminal 38-amino acids increases the binding capacity of 5,6,7,8,-tetrahydrobiopterin to tyrosine hydroxylase molecule to increase the activity and possibly to increase the stability [Nakashima 2009]; R37E/R38E (the point mutation increases the binding capacity of 5,6,7,8,-tetrahydrobiopterin to tyrosine hydroxylase molecule to increase the activity and possibly to increase the stability) [Nakashima 2009]; deletion of the N-terminus of tyrosine hydroxylase removes the high affinity dopamine binding site, but does not affect dopamine binding to the low affinity site [Gordon 2009b]; A297L (outer edge of the active site) [Briggs 2011]; E332D (active site residue, 10fold reduction in activity, close to the catalytic iron) [Briggs 2011]; E332Q (active site residue, no activity, close to the catalytic iron) [Briggs 2011]; F300A (active site residue) [Briggs 2011]; F300Y (active site residue) [Briggs 2011]; L294A (protrudes into catalytic cleft) [Briggs 2011]; L294Y (protrudes into catalytic cleft) [Briggs 2011]
Variants in Homo sapiens: Y371F (active site residue, close to the catalytic iron) [Briggs 2011]; A297L (the Vmax is significantly less reduced by dopamine than for the wild type enzyme) [Briggs 2014a]; D361N (reductions in Vmax are not significantly different from the wild type enzyme) [Briggs 2014a]; E362G (the Vmax is reduced compared to the wild type enzyme) [Briggs 2014a]; E362Q (reductions in Vmax are not significantly different from the wild type enzyme) [Briggs 2014a]; E362R/E365R (the Vmax is significantly less reduced by dopamine than for the wild type enzyme) [Briggs 2014a]; E365G (the Vmax is reduced compared to the wild type enzyme) [Briggs 2014a]; E365Q (the Vmax is significantly less reduced by dopamine than for the wild type enzyme) [Briggs 2014a]; K170E/L480A (the mutant is inhibited over the same range of dopamine like the wild type enzyme) [Briggs 2014a]; K366L (reductions in Vmax are not significantly different from the wild type enzyme) [Briggs 2014a]; R37E/R38E (the KM for tetrahydrobiopterin measured for the mutant is approximately half that of the wild type enzyme and the Vmax is significantly less reduced by dopamine than for the wild type enzyme) [Briggs 2014a]; S368A (the Vmax is significantly less reduced by dopamine than for the wild type enzyme) [Briggs 2014a]; L205P (the mutation is associated with tyrosine hydroxylase deficiency) [Hole 2015]; Q381K (the mutation is associated with tyrosine hydroxylase deficiency) [Hole 2015]; R202H (the mutation is associated with tyrosine hydroxylase deficiency) [Hole 2015]; R233H (the mutation is associated with tyrosine hydroxylase deficiency) [Hole 2015]; S31A (the mutant is not phosphorlyated) [Jorge-Finnigan 2017]; S31E (phospho-mimic mutant) [Jorge-Finnigan 2017]
Subunits in Homo sapiens: tetramer (4 * 60000, 4 isoforms, SDS-PAGE) [Nasrin 1994]; x * 58000-62000, tyrosine hydroxylase isozymes, SDS-PAGE, identification by mass spectrometry [Roma 2007]; x * 58000, recombinant enzyme, SDS-PAGE [Thoeny 2008]; homotetramer (4 * 70000, SDS-PAGE) [Briggs 2014a]; x * 56000, SDS-PAGE [Higgins 2012]; homodimer (2 * 17044, catalytic domain, calculated from amino acid sequence) [Neira 2016]; x * 60000, SDS-PAGE [Jorge-Finnigan 2017]; homotetramer (4 * 55533, isoform TH1, calculated from amino acid sequence) [Nagatsu 2016]; homotetramer (4 * 55973, isoform TH2, calculated from amino acid sequence) [Nagatsu 2016]; homotetramer (4 * 58080, isoform TH3, calculated from amino acid sequence) [Nagatsu 2016]; homotetramer (4 * 58521, isoform TH4, calculated from amino acid sequence) [Nagatsu 2016]; x * 58000, SDS-PAGE [Wang 2017]
Molecular weight in Homo sapiens: 24000 Da (4 isoforms, gel filtration) [Nasrin 1994]; 60000 Da (4 * 60000, 4 isoforms, SDS-PAGE) [Nasrin 1994]; 98900 Da (recombinant enzyme, SDS-PAGE) [Ogawa 2006]; 58000 Da (x * 58000, recombinant enzyme, SDS-PAGE) [Thoeny 2008]; 70000 Da (4 * 70000, SDS-PAGE) [Briggs 2014a]; 300000 Da (gel filtration) [Briggs 2014a]; 56000 Da (x * 56000, SDS-PAGE) [Higgins 2012]; 34700 Da (catalytic domain, gel filtration) [Neira 2016]
pH optimum in Homo sapiens: 6-7 (4 isoforms) [Nasrin 1994]; 7 (recombinant enzyme isoforms, L-dopa-oxidase activity) [Haavik 1997]; 7 (recombinant hTH1, assay at) [Almas 2000]; 7 (assay at) [Thoeny 2008]
pH range in Homo sapiens: 5-8.5 (4 isoforms) [Nasrin 1994]
Temperature optimum in Homo sapiens: 25 °C (recombinant hTH1, assay at) [Almas 2000]; 25 °C (assay at, recombinant enzyme) [Thoeny 2008]; 30 °C (assay at, crude brain enzyme extract) [Thoeny 2008]
pH stability in Homo sapiens: 7 (preincubation at 37°C for 2 h below, enzyme isoforms are unstable, especially isoforms hTH1 and hTH3) [Nasrin 1994]; 7 (preincubation at 37°C for 2 h above, isoforms are stable) [Nasrin 1994]; 8 (isoforms, optimal stability at) [Nasrin 1994]
Thermal stability in Homo sapiens: thermal stability of hTH1 is increased by phosphorylation at Ser-40 [Martinez 1996]; 41 °C (Tm-value of mutant enzyme T463M is 44.3°C) [Royo 2004]; 44 °C (Tm-value of mutant enzyme T245P is 44.3°C) [Royo 2004]; 46 °C (Tm-value of mutant enzyme R306H is 45.8°C) [Royo 2004]; 48 °C (Tm-value of wild-type enzyme is 48.2°C) [Royo 2004]; 50 °C (50% loss of activity after 90 min, 80% loss of activity after 2 h, wild-type enzyme) [Royo 2004]; 37 °C (5 h, stable, catecholamine, N-methyl-norsalsolinol, or norsalsolinol binding increases the thermal stability of tyrosine hydroxylase) [Scholz 2008]
Stability in Homo sapiens: catecholamine binding improves tyrosine hydroxylase's resistance to proteolysis [Scholz 2008]; binding of inhibitor dopamine and of cofactor tetrahydrobioterin stabilizes the enzyme [Thoeny 2008]; the 14-3-3eta protein regulates tyrosine hydroxylase type 1 stability against degradation by acting on the N-terminus [Nakashima 2009]
Storage in Homo sapiens: -80°C, purified wild-type enzyme can be stored indefinetely in absence of glycerol. the mutant enzymes T245P and T463M behave similarly. The removal of glyceryl from the T283M and R306H enzymes results in significant precipitation and loss of the protein [Royo 2004]
Crystal structure in Homo sapiens: crystal structure, analysis of tetrahydropterin analogues binding to isoform hTH1 [Almas 2000]; complex of 14-3-3gamma protein and phosphorylated tyrosine hydroxylase(1-43), sitting drop vapor diffusion method, using 30% (w/v) polyethylene glycol 2000 monomethyl ether as precipitant [Skjevik 2014]
Cloning in Homo sapiens: 4 isoforms, overexpression in Escherichia coli, phosphorylation-free [Nasrin 1994, Haavik 1997]; isoform 1 hTH1 and His-tagged truncated mutant, expression in Escherichia coli [Almas 2000]; expression in Escherichia coli [Royo 2004, Urano 2006]; expression in Escherichia coli BL21(DE3) [Frantom 2006, Sura 2006]; expression in Escherichia coli BL21(DE3) as maltose-binding protein fusion protein [Ogawa 2006]; isozyme DNA and amino acid sequence determination and analysis, RT-PCR analysis of isozyme expression in neuroblastoma tumors, in abdominal and thoracic tumours and foetal adrenal glands, using external and internal primers, 4.0fold lower expression level in adrenal glands than in abdominal tumors, overview, expression of the enzyme mutant lacking exons 2, 8, and 9 in HeLa cells [Roma 2007]; DNA and amino acid sequence determination and analysis of wild-type enzyme and polymorphic genetic variants, expression in human chromaffin cells [Rao 2007]; enzyme expression by in vitro transcription-translation using a rapid translation system with enhanced Escherichia coli lysate and radio-labeled L-Met, tetrahydrobioterin increases the enzyme protein yield [Thoeny 2008]; expression of gene fragment, comprising positions -495 to +25, which have regulatory promoter function, from a pGL-Basic luciferase reporter vector in MES23.5 cells and MES23.5 alpha-synuclein-overexpressing cells, alpha-synuclein is a negative regulator of the tyrosine hydroxylase expression via trans-acting function on the TH promoter, overview [Gao 2007]; expressed in SH-SY5Y cells [Gordon 2009a]; expressed in SH-SY5Y, SK-N-BE(2), and IMR-32 cells [Warner 2009]; expressed in monkey striatum using harmless adeno-associated virus vectors and in PC-12 cells and AtT-20 cells [Nakashima 2009]; expressed in Escherichia coli BL21(DE3) cells [Gordon 2009b, Vermeer 2013, Briggs 2014a, Higgins 2012]; expressed in Escherichia coli BL21(DE3) [Briggs 2011]; expressed in Escherichia coli BL21(DE3) pLysS cells [Calvo 2011]; expressed in Escherichia coli BL21 Codon Plus (DE3) cells [Ghorbani 2016]; expressed in SN4741 cells [Banerjee 2014]; expressed in BEscherichia coli BL21-CodonPlus cells [Baumann 2016]; expressed in Escherichia coli strain Rosetta (DE3) pLys and HEK-293T cells [Wang 2017]
Purification in Homo sapiens: 4 isoforms, recombinant from Escherichia coli [Nasrin 1994]; Hi-TRAP heparin column [Frantom 2006, Sura 2006]; more than 90% homogeneity [Urano 2006]; one chromatography step [Ogawa 2006]; Ni-chelating Sepharose fast flow bead chromatography [Gordon 2009b]; heparin Sepharose chromatography [Briggs 2011]; amylose resin column chromatography and HiPrep Q column chromatography [Vermeer 2013, Higgins 2012]; GST-Sepharose column chromatography [Calvo 2011]; Ni-NTA column chromatography and Superdex 200 gel filtration [Ghorbani 2016]; Talon column chromatography [Baumann 2016]

Enzyme: EC 1.14.16.2: tyrosine 3-monooxygenase.
Names used in Homo sapiens: TH [Martinez 1993, Nasrin 1994, Haavik 1997, Martinez 1996, Almas 2000, Urano 2006]; tyrosine-3-mono-oxygenase [Nasrin 1994]; tyrosine-3-monooxygenase [Haavik 1997]; TyrH [Royo 2004, Frantom 2006, Sura 2006, Roberts 2013, Neira 2016]; tyrosine hydroxylase [Royo 2004, Frantom 2006, Sura 2006, Urano 2006, Ogawa 2006, Roma 2007, Rao 2007, Scholz 2008, He 2008, Kawagishi 2008, Thoeny 2008, Gao 2007, Klongpanichapak 2008, Beach 2008, Gordon 2009a, Warner 2009, Nakashima 2009, Rosmaninho-Salgado 2009, Gordon 2009b, Briggs 2011, Vermeer 2013, Calvo 2011, Roberts 2013, Briggs 2014a, Skjevik 2014]; tyrosine hydroxylase [Higgins 2012, Ghorbani 2016, Neira 2016, Hole 2015, Jorge-Finnigan 2017, Nagatsu 2016, Banerjee 2014, Leite 2016, Baumann 2016, Wang 2017]; hTH2 [Ogawa 2006]; TH1 (isoform) [Gordon 2009a, Nakashima 2009, Hole 2015, Jorge-Finnigan 2017]; TH2 (isoform) [Gordon 2009a]; tyrosine hydroxylase type 1 (isoform) [Nakashima 2009]; TH1 (isozyme) [Gordon 2009b]; TH1 [Calvo 2011, Baumann 2016]; tyrosinase [Nagatsu 2016]

References:
[Martinez 1993] Martinez, A.; Abeygunawardana, C.; Haavik, J.; Flatmark, T.; Mildvan, A.S. Interaction of substrate and pterin cofactor with the metal of human tyrosine hydroxylase as determined by 1H-NMR (1993), Adv. Exp. Med. Biol., 338, 77-80.
[Nasrin 1994] Nasrin, S.; Ichinose, H.; Hidaka, H.; Nagatsu, T. Recombinant human tyrosine hydroxylase types 1-4 show regulatory kinetic properties for the natural (6R)-tetrahydrobiopterin cofactor (1994), J. Biochem., 116, 393-398.
[Haavik 1997] Haavik, J. L-DOPA is a substrate for tyrosine hydroxylase (1997), J. Neurochem., 69, 1720-1728.
[Martinez 1996] Martinez, A.; Haavik, J.; Flatmark, T.; Arrondo, J.L.; Muga, A. Conformational properties and stability of tyrosine hydroxylase studied by infrared spectroscopy. Effect of iron/catecholamine binding and phosphorylation (1996), J. Biol. Chem., 271, 19737-19742.
[Almas 2000] Almas, B.; Toska, K.; Teigen, K.; Groehn, V.; Pfleiderer, W.; Martinez, A.; Flatmark, T.; Haavik, J. A kinetic and conformational study on the interaction of tetrahydropteridines with tyrosine hydroxylase (2000), Biochemistry, 39, 13676-13686.
[Marles 2003] Marles, L.K.; Peters, E.M.; Tobin, D.J.; Hibberts, N.A.; Schallreuter, K.U. Tyrosine hydroxylase isoenzyme I is present in human melanosomes: a possible novel function in pigmentation (2003), Exp. Dermatol., 12, 61-70.
[Royo 2004] Royo, M.; Daubner, S.C.; Fitzpatrick, P.F. Effects of mutations in tyrosine hydroxylase associated with progressive dystonia on the activity and stability of the protein (2004), Proteins, 58, 14-21.
[Frantom 2006] Frantom, P.A.; Seravalli, J.; Ragsdale, S.W.; Fitzpatrick, P.F. Reduction and oxidation of the active site iron in tyrosine hydroxylase: kinetics and specificity (2006), Biochemistry, 45, 2372-2379.
[Sura 2006] Sura, G.R.; Lasagna, M.; Gawandi, V.; Reinhart, G.D.; Fitzpatrick, P.F. Effects of ligands on the mobility of an active-site loop in tyrosine hydroxylase as monitored by fluorescence anisotropy (2006), Biochemistry, 45, 9632-9638.
[Urano 2006] Urano, F.; Hayashi, N.; Arisaka, F.; Kurita, H.; Murata, S.; Ichinose, H. Molecular mechanism for pterin-mediated inactivation of tyrosine hydroxylase: formation of insoluble aggregates of tyrosine hydroxylase (2006), J. Biochem., 139, 625-635.
[Ogawa 2006] Ogawa, S.; Ichinose, H. Effect of metals and phenylalanine on the activity of human tryptophan hydroxylase-2: comparison with that on tyrosine hydroxylase activity (2006), Neurosci. Lett., 401, 261-265.
[Roma 2007] Roma, J.; Saus, E.; Cuadros, M.; Reventos, J.; Sanchez de Toledo, J.; Gallego, S. Characterisation of novel splicing variants of the tyrosine hydroxylase C-terminal domain in human neuroblastic tumours (2007), Biol. Chem., 388, 419-426.
[Rao 2007] Rao, F.; Zhang, L.; Wessel, J.; Zhang, K.; Wen, G.; Kennedy, B.P.; Rana, B.K.; Das, M.; Rodriguez-Flores, J.L.; Smith, D.W.; Cadman, P.E.; Salem, R.M.; Mahata, S.K.; Schork, N.J.; Taupenot, L.; Ziegler, M.G.; OConnor, D.T. Tyrosine hydroxylase, the rate-limiting enzyme in catecholamine biosynthesis: discovery of common human genetic variants governing transcription, autonomic activity, and blood pressure in vivo (2007), Circulation, 116, 993-1006.
[Gos 2008] Gos, T.; Krell, D.; Bielau, H.; Brisch, R.; Truebner, K.; Steiner, J.; Bernstein, H.G.; Jankowski, Z.; Bogerts, B. Tyrosine hydroxylase immunoreactivity in the locus coeruleus is elevated in violent suicidal depressive patients (2008), Eur. Arch. Psychiatry Clin. Neurosci., 258, 513-520.
[Scholz 2008] Scholz, J.; Toska, K.; Luborzewski, A.; Maass, A.; Schuenemann, V.; Haavik, J.; Moser, A. Endogenous tetrahydroisoquinolines associated with Parkinsons disease mimic the feedback inhibition of tyrosine hydroxylase by catecholamines (2008), FEBS J., 275, 2109-2121.
[He 2008] He, D.Y.; Ron, D. Glial cell line-derived neurotrophic factor reverses ethanol-mediated increases in tyrosine hydroxylase immunoreactivity via altering the activity of heat shock protein 90 (2008), J. Biol. Chem., 283, 12811-12818.
[Kawagishi 2008] Kawagishi, K.; Fukushima, N.; Yokouchi, K.; Sumitomo, N.; Kakegawa, A.; Moriizumi, T. Tyrosine hydroxylase-immunoreactive fibers in the human vagus nerve (2008), J. Clin. Neurosci., 15, 1023-1026.
[Thoeny 2008] Thoeny, B.; Calvo, A.C.; Scherer, T.; Svebak, R.M.; Haavik, J.; Blau, N.; Martinez, A. Tetrahydrobiopterin shows chaperone activity for tyrosine hydroxylase (2008), J. Neurochem., 106, 672-681.
[Gao 2007] Gao, N.; Li, Y.H.; Li, X.; Yu, S.; Fu, G.L.; Chen, B. Effect of alpha-synuclein on the promoter activity of tyrosine hydroxylase gene (2007), Neurosci. Bull., 23, 53-57.
[Klongpanichapak 2008] Klongpanichapak, S.; Phansuwan-Pujito, P.; Ebadi, M.; Govitrapong, P. Melatonin inhibits amphetamine-induced increase in alpha-synuclein and decrease in phosphorylated tyrosine hydroxylase in SK-N-SH cells (2008), Neurosci. Lett., 436, 309-313.
[Beach 2008] Beach, T.; Adler, C.; Sue, L.; Peirce, J.; Bachalakuri, J.; Dalsing-Hernandez, J.; Lue, L.; Caviness, J.; Connor, D.; Sabbagh, M.; Walker, D. Reduced striatal tyrosine hydroxylase in incidental Lewy body disease (2008), Acta Neuropathol., 115, 445-451.
[Gordon 2009a] Gordon, S.L.; Bobrovskaya, L.; Dunkley, P.R.; Dickson, P.W. Differential regulation of human tyrosine hydroxylase isoforms 1 and 2 in situ: Isoform 2 is not phosphorylated at Ser35 (2009), Biochim. Biophys. Acta, 1793, 1860-1867.
[Warner 2009] Warner, L.R.; Babbitt, C.C.; Primus, A.E.; Severson, T.F.; Haygood, R.; Wray, G.A. Functional consequences of genetic variation in primates on tyrosine hydroxylase (TH) expression in vitro (2009), Brain Res., 1288, 1-8.
[Nakashima 2009] Nakashima, A.; Hayashi, N.; Kaneko, Y.S.; Mori, K.; Sabban, E.L.; Nagatsu, T.; Ota, A. Role of N-terminus of tyrosine hydroxylase in the biosynthesis of catecholamines (2009), J. Neural Transm., 116, 1355-1362.
[Rosmaninho-Salgado 2009] Rosmaninho-Salgado, J.; Araujo, I.M.; Alvaro, A.R.; Mendes, A.F.; Ferreira, L.; Grouzmann, E.; Mota, A.; Duarte, E.P.; Cavadas, C. Regulation of catecholamine release and tyrosine hydroxylase in human adrenal chromaffin cells by interleukin-1beta: role of neuropeptide Y and nitric oxide (2009), J. Neurochem., 109, 911-922.
[Gordon 2009b] Gordon, S.L.; Webb, J.K.; Shehadeh, J.; Dunkley, P.R.; Dickson, P.W. The low affinity dopamine binding site on tyrosine hydroxylase: the role of the N-terminus and in situ regulation of enzyme activity (2009), Neurochem. Res., 34, 1830-1837.
[Briggs 2011] Briggs, G.D.; Gordon, S.L.; Dickson, P.W. Mutational analysis of catecholamine binding in tyrosine hydroxylase (2011), Biochemistry, 50, 1545-1555.
[Vermeer 2013] Vermeer, L.M.; Higgins, C.A.; Roman, D.L.; Doorn, J.A. Real-time monitoring of tyrosine hydroxylase activity using a plate reader assay (2013), Anal. Biochem., 432, 11-15.
[Calvo 2011] Calvo, A.; Pey, A.; Miranda-Vizuete, A.; Døskeland, A.; Martinez, A. Divergence in enzyme regulation between Caenorhabditis elegans and human tyrosine hydroxylase, the key enzyme in the synthesis of dopamine (2011), Biochem. J., 434, 133-141.
[Roberts 2013] Roberts, K.M.; Fitzpatrick, P.F. Mechanisms of tryptophan and tyrosine hydroxylase (2013), IUBMB Life, 65, 350-357.
[Briggs 2014a] Briggs, G.D.; Bulley, J.; Dickson, P.W. Catalytic domain surface residues mediating catecholamine inhibition in tyrosine hydroxylase (2014), J. Biochem., 155, 183-193.
[Skjevik 2014] Skjevik, A.A.; Mileni, M.; Baumann, A.; Halskau, O.; Teigen, K.; Stevens, R.C.; Martinez, A. The N-terminal sequence of tyrosine hydroxylase is a conformationally versatile motif that binds 14-3-3 proteins and membranes (2014), J. Mol. Biol., 426, 150-168.
[Higgins 2012] Higgins, C.A.; Vermeer, L.M.; Doorn, J.A.; Roman, D.L. Expression and purification of recombinant human tyrosine hydroxylase as a fusion protein in Escherichia coli (2012), Protein Expr. Purif., 84, 219-223.
[Ghorbani 2016] Ghorbani, S.; Fossbakk, A.; Jorge-Finnigan, A.; Flydal, M.I.; Haavik, J.; Kleppe, R. Regulation of tyrosine hydroxylase is preserved across different homo- and heterodimeric 14-3-3 proteins (2016), Amino Acids, 48, 1221-1229 .
[Neira 2016] Neira, J.L.; Hornos, F.; Bacarizo, J.; Camara-Artigas, A.; Gomez, J. The monomeric species of the regulatory domain of tyrosine hydroxylase has a low conformational stability (2016), Biochemistry, 55, 3418-3431 .
[Hole 2015] Hole, M.; Underhaug, J.; Diez, H.; Ying, M.; R?hr, A.K.; Jorge-Finnigan, A.; Fernandez-Castillo, N.; Garcia-Cazorla, A.; Andersson, K.K.; Teigen, K.; Martinez, A. Discovery of compounds that protect tyrosine hydroxylase activity through different mechanisms (2015), Biochim. Biophys. Acta, 1854, 1078-1089 .
[Jorge-Finnigan 2017] Jorge-Finnigan, A.; Kleppe, R.; Jung-Kc, K.; Ying, M.; Marie, M.; Rios-Mondragon, I.; Salvatore, M.F.; Saraste, J.; Martinez, A. Phosphorylation at serine 31 targets tyrosine hydroxylase to vesicles for transport along microtubules (2017), J. Biol. Chem., 292, 14092-14107 .
[Nagatsu 2016] Nagatsu, T.; Nagatsu, I. Tyrosine hydroxylase (TH), its cofactor tetrahydrobiopterin (BH4), other catecholamine-related enzymes, and their human genes in relation to the drug and gene therapies of Parkinsons disease (PD) historical overview and future prospects (2016), J. Neural Transm., 123, 1255-1278 .
[Banerjee 2014] Banerjee, K.; Wang, M.; Cai, E.; Fujiwara, N.; Baker, H.; Cave, J.W. Regulation of tyrosine hydroxylase transcription by hnRNP K and DNA secondary structure (2014), Nat. Commun., 5, 5769 .
[Leite 2016] Leite, F.; Lima, M.; Marino, F.; Cosentino, M.; Ribeiro, L. Dopaminergic receptors and tyrosine hydroxylase expression in peripheral blood mononuclear cells a distinct pattern in central obesity (2016), PLoS ONE, 11, e0147483 .
[Baumann 2016] Baumann, A.; Jorge-Finnigan, A.; Jung-Kc, K.; Sauter, A.; Horvath, I.; Morozova-Roche, L.A.; Martinez, A. Tyrosine hydroxylase binding to phospholipid membranes prompts its amyloid aggregation and compromises bilayer integrity (2016), Sci. Rep., 6, 39488 .
[Wang 2017] Wang, Y.; Sung, C.C.; Chung, K.K. Novel enhancement mechanism of tyrosine hydroxylase enzymatic activity by nitric oxide through S-nitrosylation (2017), Sci. Rep., 7, 44154 .